Diacylglycerol O-acyltransferase 1 (gene DGAT1, UniProt Q9Z2A7, HMDBP12128); also called Acyl-CoA retinol O-fatty-acyltransferase, Diglyceride acyltransferase, ARAT, Retinol O-fatty-acyltransferase

Organism: Mus musculus
EC: 2.3.1.20, 2.3.1.76
Specific function: Catalyzes the terminal and only committed step in triacylglycerol synthesis by using diacylglycerol and fatty acyl CoA as substrates (PubMed:15834126, PubMed:19028692, PubMed:20876538, PubMed:22493088, PubMed:28420705). Highly expressed in epithelial cells of the small intestine and its activity is essential for the absorption of dietary fats (By similarity). In liver, plays a role in esterifying exogenous fatty acids to glycerol, and is required to synthesize fat for storage (PubMed:15834126). Also present in female mammary glands, where it produces fat in the milk (By similarity). May be involved in VLDL (very low density lipoprotein) assembly (By similarity). In contrast to DGAT2 it is not essential for survival (PubMed:11959864). Functions as the major acyl-CoA retinol acyltransferase (ARAT) in the skin, where it acts to maintain retinoid homeostasis and prevent retinoid toxicity leading to skin and hair disorders (PubMed:19028692). Exhibits additional acyltransferase activities, includin acyl CoA:monoacylglycerol acyltransferase (MGAT), wax monoester and wax diester synthases (PubMed:15834126). Also able to use 1-monoalkylglycerol (1-MAkG) as an acyl acceptor for the synthesis of monoalkyl-monoacylglycerol (MAMAG) (PubMed:28420705).
Domains: MBOAT (PF03062)

Reactions
Acyl-CoA+1,2-diacylglycerol = Coenzyme A+triacylglycerol (experimental data)
Triacylglycerol + Coenzyme A = 1,2-Diacyl-sn-glycerol + Acyl-CoA (experimental data; R02251)
Acyl-CoA+Vitamin A = Coenzyme A+Retinyl ester (experimental data; R02366)
reaction R02367 (experimental data)
reaction R08381 (experimental data)

Associated metabolites
Diacylglycerol

Pathways
Fat digestion and absorption (map04975); Glycerolipid metabolism (map00561); Retinol metabolism (map00830)

Gene Ontology
Biological process: monoacylglycerol biosynthetic process; lipid storage; diacylglycerol metabolic process; insulin secretion; positive regulation of hepatic stellate cell activation; glycerolipid metabolic process; positive regulation of fatty acid oxidation; ketone body metabolic process; regulation of eating behavior; regulation of intestinal lipid absorption; regulation of vitamin A metabolic process; fatty acid homeostasis; triglyceride biosynthetic process; positive regulation of triglyceride biosynthetic process; very-low-density lipoprotein particle assembly; long-chain fatty-acyl-CoA metabolic process
Cellular component: endoplasmic reticulum membrane; plasma membrane; membrane; intracellular membrane-bounded organelle; integral to membrane
Molecular function: transferase activity, transferring acyl groups; retinol O-fatty-acyltransferase activity; diacylglycerol binding; identical protein binding; fatty acid binding; 2-acylglycerol O-acyltransferase activity; diacylglycerol O-acyltransferase activity; O-acyltransferase activity

References
PMID 15489334, PMID 16141072, PMID 9789033, PMID 10802663, PMID 11959864